# CHI3L1
Organism: Homo sapiens

Complexes listed under this subunit:
1. CHI3L1 x4 [PDB; PDB:1nwr, PDB:8zaz, PDB:1nwu, PDB:8r4x, PDB:1hjx, PDB:1hjw, PDB:7cj2, PDB:1nws]